A KEGG ortholog group

Name of this ortholog: protein kinase
KEGG ortholog K00870
EC: 2.7.1.37

Cross-references
  COG: COG0515
  GO: 0004672
